Caption: Establishment of a high throughput screening method for identifying new target genes of the A. thaliana cDNA library to improve the functional expression of P450s. (A) The betaxanthin biosynthetic pathway starting from L-tyrosine, including a P450 enzyme (CYP76AD1, shown in red) and an L-DOPA dioxygenase (DOD). CYP76AD1 has been determined to be rate-limiting for betaxanthin production, indicating that the production of betaxanthin (yellow color or fluorescence) can function as a biosensor for the expression level of CYP76AD1. (B) Workflow of the genome-scale engineering experiments. The A. thaliana cDNA overexpression library was introduced into the betaxanthin-producing yeast (yJS1256, biosensor strain) via in vivo homologous recombination. Clones with obvious color changes were selected and inoculated into SCD-URA medium in 96 deep-well plates and the fluorescence intensities were measured using a microplate reader. Then the isolated plasmids were re-transformed into the biosensor strain and the corresponding genes were identified by DNA sequencing.
Paper: Improved Functional Expression of Cytochrome P450s in Saccharomyces cerevisiae Through Screening a cDNA Library From Arabidopsis thaliana . Lihong Jiang, et al. Front Bioeng Biotechnol. 2021;9:764851. PMC8696027, F1
Pathway figure: Improved Functional Expression of Cytochrome P450s in Saccharomyces cerevisiae Through Screening a cDNA Library From Arabidopsis thaliana
